CG18302, CG18302 gene product from transcript CG18302-RA (Drosophila melanogaster)
============================================================

Lipid-related gene in the LIPID MAPS Proteome Database (LMP009016). Gene ID 34452. UniProt Q9VKT7.

Synonyms: Dmel\CG18302
Map Location: 31F5-31F5
Similarity: Belongs to the AB hydrolase superfamily. Lipase family.
GO function: hydrolase activity, acting on ester bonds (IEA)
GO process: lipid catabolic process (IEA)
Domains: Alpha/Beta hydrolase fold; Alpha/beta hydrolase fold-1; Lipase, eukaryotic; Partial AB-hydrolase lipase domain